Kdm5d (MGI:MGI:99780)
Organism: Mus musculus
Type: Gene Ontology causal activity model

Annotated activities:
- Kdm5d has histone H3K4 demethylase activity [sequence orthology: GO_REF:0000008]
- Kdm5d acts causally upstream of or within T cell antigen processing and presentation [direct assay: PMID 16301625]